# Polyethylene glycol monomethyl ester (NF)
KEGG drug D05554
Also called: Methoxy polyethylene glycol; Carbowax sentry methoxypolyethylene glycol (TN)

## Properties
- Formula: CH4O(C2H4O)n

## Efficacy
- Pharmaceutic aid (excipient)

## Cross-references
- CAS: 9004-74-4
- PubChem: 47207218
- LigandBox: D05554
